AMP biosynthesis via de novo pathway in Listeria monocytogenes serotype 4b (strain F2365)

Class: Purine metabolism

Sub-pathway: AMP from IMP
Step 1 of 2: Adenylosuccinate synthetase, gene purA (LMOf2365_0065), UniProt Q725A8, EC 6.3.4.4
  IMP + L-aspartate + GTP = N(6)-(1,2-dicarboxyethyl)-AMP + GDP + phosphate + 2 H(+) [RHEA:15753]
  Cofactors: Mg(2+)
  Location: Cytoplasm
  Evidence for the pathway: by sequence model
